mitochondrial import inner membrane translocase subunit TIM8
KEGG ortholog K17780
Symbol: TIM8

Diseases
* Mohr-Tranebjaerg syndrome (H00989)
* Jensen syndrome (H01201)

Functional classification
* KEGG Orthology (KO) > Brite Hierarchies > Protein families: genetic information processing > Mitochondrial biogenesis
* KEGG Orthology (KO) > Brite Hierarchies > Protein families: signaling and cellular processes > Transporters
* Mitochondrial biogenesis > Mitochondrial protein import machinery > Inter membrane space > TIM8/13 complex
* Transporters > Other transporters > Primary active transporters

Genes in model organisms
* Homo sapiens (human): TIMM8A, TIMM8B
* Mus musculus (house mouse): Timm8a2, Timm8b, Timm8a1
* Drosophila melanogaster (fruit fly): Tim8
* Caenorhabditis elegans (nematode): ddp-1
* Saccharomyces cerevisiae (budding yeast): TIM8
* Arabidopsis thaliana (thale cress): TIM8
* Rattus norvegicus (rat): Timm8b, Timm8a2, Timm8a1
* Danio rerio (zebrafish): timm8a, timm8b
* Schizosaccharomyces pombe (fission yeast): tim8
* Oryza sativa japonica (Japanese rice): 4346155, 4351400, 9266486

Cross-references
* TC: 3.A.8.1

References
* Paschen SA et al. The role of the TIM8-13 complex in the import of Tim23 into mitochondria. EMBO J 19:6392-400 (2000) doi:10.1093/emboj/19.23.6392
